Relations of Homo sapiens IRF2BP1 in Comparative Toxicogenomics Database, through Pathway Commons

IRF2BP1 is affected by Arsenic [PMID 25304211]; CH-223191 [PMID 29704546]; FR900359 [PMID 37730182]; N(alpha)-methyl-L-tryptophan [PMID 31054353]; Resveratrol [PMID 23557933]; all-trans-retinoic acid [PMID 33167477]; benzo[a]pyrene [PMID 27901495]; caffeine [PMID 35688186]; daidzein [PMID 16963248]; doxorubicin [PMID 29803840]; genistein [PMID 16963248]; glycitein [PMID 16963248]; ivermectin [PMID 32959892]; paracetamol [PMID 26690555]; pinosylvin [PMID 23333577]; sunitinib [PMID 31533062]; urethane [PMID 28818685]; zoledronic acid [PMID 20977926].